MNXR116862: reaction in the MetaNetX namespace

Reaction: iodide (MNXM1371248) + an organic molecule (MNXM159039) + H2O2 (MNXM732620) = RI (MNXM729249) + 2 H2O (WATER)
Not balanced or not checked.
Compounds:
- iodide (MNXM1371248; chebi:16382), I, charge -1, SMILES [I-]
- an organic molecule (MNXM159039; metacycM:RH-Group), H4*, charge 0, SMILES [H][*]([H])([H])[H]
- H2O2 (MNXM732620; chebi:16240), H2O2, charge 0, SMILES [H]OO[H]
- RI (MNXM729249; chebi:8753), H3I*, charge 0, SMILES [H][*]([H])([H])I
- H2O (WATER; mnx:WATER), H2O, charge 0, SMILES [H]O[H]
EC numbers: 1.11.1

The same reaction in each source database:
- MetaCyc RXN-11337: an organic molecule + iodide + hydrogen peroxide + H+ => an iodo organic compound + 2 H2O
